BMPs and SHH cooperatively provide favorable circumstances for the growth and/or survival of prostate cancer cells and the differentiation of stromal cells
Prostate Cancer Cells and Bone Stromal Cells Mutually Interact with Each Other through Bone Morphogenetic Protein-mediated Signals. Hikaru Nishimori, et al. J Biol Chem. 2012 Jun 8;287(24):20037-20046. PMC3370187, F8

BMPs and SHH cooperatively provide favorable circumstances for the growth and/or survival of prostate cancer cells and the differentiation of stromal cells. A, BMPs induce the production of SHH through a Smad-dependent pathway. SHH enhances the BMP signals in MC3T3-E1 cells, possibly through the induction of ActR-IIB and Smad1. The osteoblastic differentiation of MC3T3-E1 cells was facilitated by SHH that was induced by LNCaP cells in response to BMPs. B, BMPs exhibit a growth-inhibitory action in LNCaP cells, whereas they promote the proliferation of LNCaP cells in the presence of MC3T3-E1 cells. C, BMPs provide favorable circumstances for the growth and/or survival of prostate cancer cells and the differentiation of bone stromal cells.

Automatic matches of the figure's words to Homo sapiens gene names (unchecked): BMP3, BMP2, BMP10, GDF6, GDF2, BMP4, BMP8B, BMP5, BMP8A, GDF7, FGF2, BMP6, GDF1, BMP7, GDF3, EGF, BMP1, SHH, GDF5, BMP15
